Phosphates
Mus musculus, Comparative Toxicogenomics Database, MeSH D010710

Phosphates results in increased expression of mRNA:
- Slc23a2 (PMID 12788230)
- Spp1 (PMID 10890885)

Phosphates results in increased expression of protein:
- Slc23a2 (PMID 12788230)
- Spp1 (PMID 10890885)

Phosphates affects the activity of protein:
- Cyp27b1 (PMID 15265826)

Phosphates affects the expression of mRNA:
- Cyp27b1 (PMID 15265826)

Phosphates affects the expression of protein:
- Cyp27b1 (PMID 15265826)

Phosphates deficiency results in decreased expression of mRNA:
- Slc23a2 (PMID 12788230)

Interactions in context:
- [Magnesium deficiency co-treated with Phosphates] promotes the reaction [ABCC6 gene mutant form results in increased susceptibility to Warfarin] (PMID 23415960)
- [ALPL protein results in increased degradation of beta-glycerophosphoric acid] which results in increased abundance of Phosphates (PMID 17383965)
- Diphosphates inhibits the reaction [[ALPL protein results in increased degradation of beta-glycerophosphoric acid] which results in increased abundance of Phosphates] (PMID 17383965)
- COL1A2 protein affects the abundance of Phosphates (PMID 10913914)
- [Calcitriol co-treated with Phosphates] results in increased expression of FGF23 mRNA (PMID 15671080)
- FGF23 protein affects the abundance of Phosphates (PMID 15995295, 16011465)
- FGF23 protein affects the metabolism of and affects the abundance of Phosphates (PMID 14966565)
- FGF23 protein results in decreased abundance of Phosphates (PMID 15040831)
- FGF23 protein results in decreased transport of Phosphates (PMID 15885032)
- FGF23 protein results in decreased transport of [Sodium co-treated with Phosphates] (PMID 16076377)
- PHEX protein inhibits the reaction [FGF23 protein results in decreased abundance of Phosphates] (PMID 16449303)
- VDR protein affects the reaction [FGF23 protein results in decreased transport of [Sodium co-treated with Phosphates]] (PMID 16076377)
- LEP protein results in decreased abundance of Phosphates (PMID 14657008)
- NFE2L2 gene mutant form results in increased abundance of Phosphates (PMID 29618784)
- NR1I2 protein mutant form results in decreased abundance of Phosphates (PMID 19898264)
- Foscarnet inhibits the reaction [Phosphates results in increased expression of SLC23A2 mRNA] (PMID 12788230)
- Nifedipine inhibits the reaction [Phosphates results in increased expression of SLC23A2 mRNA] (PMID 12788230)
- SLC34A1 protein affects the abundance of Phosphates (PMID 16011465)
- Foscarnet inhibits the reaction [Phosphates results in increased expression of SPP1 mRNA] (PMID 12788230)
- Foscarnet inhibits the reaction [Phosphates results in increased expression of SPP1 protein] (PMID 17383965, 18412142)
- Nifedipine inhibits the reaction [Phosphates results in increased expression of SPP1 mRNA] (PMID 12788230)

Effects on cell and tissue processes:
- Phosphates promotes the reaction [Zinc Oxide analog results in increased cell death], in 3T3 Cells (PMID 24362007)
- [Dinitrophenols affects phosphate ion homeostasis] which results in increased abundance of Phosphates, in Liver, Hepatocytes, Cells, Cultured (PMID 31974165)
- [Estrogens deficiency results in decreased phosphate ion homeostasis] which results in increased abundance of Phosphates, in Urine (PMID 30453296)
- [Hydrochloric Acid results in decreased phosphate ion homeostasis] which results in increased abundance of Phosphates, in Urine (PMID 29618784)
- [Immunotoxins results in decreased phosphate ion homeostasis] which results in increased abundance of Phosphates, in Serum (PMID 32866523)
- [Metformin results in decreased phosphate ion homeostasis] which results in increased abundance of Phosphates, in Liver, Hepatocytes, Cells, Cultured (PMID 31974165)
- Vitamin K 3 promotes the reaction [[Estrogens deficiency results in decreased phosphate ion homeostasis] which results in increased abundance of Phosphates], in Urine (PMID 30453296)
- [Vitamin K 3 results in decreased phosphate ion homeostasis] which results in decreased abundance of Phosphates, in Plasma (PMID 30453296)
- [Vitamin K 3 results in decreased phosphate ion homeostasis] which results in increased abundance of Phosphates, in Urine (PMID 30453296)
- [Calcium co-treated with Phosphates] results in increased positive regulation of mitochondrial membrane permeability, in Liver, Mitochondria (PMID 22236255)
- Cyclosporine inhibits the reaction [[Calcium co-treated with Phosphates] results in increased positive regulation of mitochondrial membrane permeability], in Liver, Mitochondria (PMID 22236255)
